# dopamine receptor D5
KEGG ortholog K05840
Symbol: DRD5

Pathways:
  Calcium signaling pathway (map04020)
  cAMP signaling pathway (map04024)
  Neuroactive ligand-receptor interaction (map04080)
  Hormone signaling (map04081)
  Neuroactive ligand signaling (map04082)
  Dopaminergic synapse (map04728)

Diseases:
  Attention deficit hyperactivity disorder (ADHD) (H01895)

Functional classification:
  KEGG Orthology (KO) > Brite Hierarchies > Protein families: signaling and cellular processes > G protein-coupled receptors
  G protein-coupled receptors > Rhodopsin family > Biogenic amine > Dopamine

Genes in model organisms:
  Homo sapiens (human): DRD5
  Mus musculus (house mouse): Drd5
  Rattus norvegicus (rat): Drd5
  Danio rerio (zebrafish): drd6b, drd7, drd5a, 563567, 567498

Cross-references:
  GO: 0001588

References:
  Sunahara RK et al. Cloning of the gene for a human dopamine D5 receptor with higher affinity for dopamine than D1. Nature 350:614-9 (1991) PMID:1826762
